Enzyme: PRKD2 (protein kinase D2)
Organism: Homo sapiens
Source: iPTMnet

Substrates (phosphorylation sites) (7):
- HDAC5 (histone deacetylase 5): S498 (neXtProt); PMID 16584705
- IFNAR1 (interferon alpha and beta receptor subunit 1): S535 (neXtProt); PMID 21865166
- PI4KB (phosphatidylinositol 4-kinase beta): S294 (neXtProt); S294 (SIGNOR); PMID 16100512, 16912074
- PRKD2 (protein kinase D2): S876 (HPRD); S876 (SIGNOR); S876 (UniProt); PMID 11062248, 18691976
- RTKN (rhotekin): S448 (neXtProt); PMID 22228765
- SET (SET nuclear proto-oncogene): S171 (neXtProt); PMID 23251465
- SSH1 (slingshot protein phosphatase 1): S937 (SIGNOR); PMID 21525957
